A KEGG ortholog group

Functional classification:
- KEGG Orthology (KO) > Not Included in Pathway or Brite > Unclassified: genetic information processing > Transcription

The ortholog described above: NGFI-A-binding protein
KEGG ortholog K22388
Symbol: NAB

Genes in model organisms:
- Homo sapiens (human): NAB1, NAB2
- Mus musculus (house mouse): Nab1, Nab2
- Drosophila melanogaster (fruit fly): nab
- Caenorhabditis elegans (nematode): mab-10
- Rattus norvegicus (rat): Nab2, Nab1
- Danio rerio (zebrafish): nab2, nab1b, nab1a

References:
- Russo MW et al. Identification of NAB1, a repressor of NGFI-A- and Krox20-mediated transcription. Proc Natl Acad Sci U S A 92:6873-7 (1995) PMID:7624335
